Equation: N(4)-(beta-N-acetyl-D-glucosaminyl)-L-asparagine + H2O = N-acetyl-beta-D-glucosaminylamine + L-aspartate + H(+)
Left side:
- N(4)-(beta-N-acetyl-D-glucosaminyl)-L-asparagine [N4-(β-N-acetyl-D-glucosaminyl)-L-asparagine zwitterion]: CHEBI:58080; formula C12H21N3O8, charge 0; SMILES CC(=O)N[C@@H]1[C@@H](O)[C@H](O)[C@@H](CO)O[C@H]1NC(=O)C[C@H]([NH3+])C(=O)[O-]
- H2O [water]: CHEBI:15377; formula H2O, charge 0; SMILES O
Right side:
- N-acetyl-beta-D-glucosaminylamine [N-acetyl-β-D-glucosaminylamine]: CHEBI:15947; formula C8H16N2O5, charge 0; SMILES CC(=O)N[C@@H]1[C@@H](O)[C@H](O)[C@@H](CO)O[C@H]1N
- L-aspartate [L-aspartate(1−)]: CHEBI:29991; formula C4H6NO4, charge -1; SMILES [NH3+][C@@H](CC(=O)[O-])C(=O)[O-]
- H(+) [hydron]: CHEBI:15378; formula H, charge 1; SMILES [H+]
Reaction SMILES (left to right): CC(=O)N[C@@H]1[C@@H](O)[C@H](O)[C@@H](CO)O[C@H]1NC(=O)C[C@H]([NH3+])C(=O)[O-].[H]O[H]>>CC(=O)N[C@@H]1[C@@H](O)[C@H](O)[C@@H](CO)O[C@H]1N.[NH3+][C@@H](CC(=O)[O-])C(=O)[O-].[H+]
Status: approved, chemically balanced.

Enzymes curated in Swiss-Prot (17 proteins, 17 organisms):
- Homo sapiens (Human): AGA (P20933; experimental; PMID:1703489, PMID:1904874, PMID:2401370)
- Mus musculus (Mouse): Aga (Q64191; experimental; PMID:8586423)
- Rattus norvegicus (Rat): Aga (P30919; experimental; PMID:1554372, PMID:2775174)
- Sus scrofa (Pig): AGA (P30918; experimental; PMID:1554372)
- Asobara tabida (Parasitic wasp): (P83451)
- Caenorhabditis elegans: R04B3.2 (Q21697)
- Drosophila erecta (Fruit fly): GG24090 (B3N6Y7; by similarity)
- Drosophila grimshawi (Hawaiian fruit fly) (Idiomyia grimshawi): GH22932 (B4JVW6; by similarity)
- Drosophila melanogaster (Fruit fly): CG1827 (Q8MR45; by similarity)
- Drosophila persimilis (Fruit fly): GL17147 (B4GGF2; by similarity)
- Drosophila pseudoobscura pseudoobscura (Fruit fly): GA14866 (Q28Y14; by similarity)
- Drosophila sechellia (Fruit fly): GM21137 (B4HT15; by similarity)
- Drosophila simulans (Fruit fly): GD10667 (B4QHB1; by similarity)
- Drosophila yakuba (Fruit fly): GE19290 (B4NWI1; by similarity)
- Elizabethkingia miricola (Chryseobacterium miricola): (Q47898)
- Macaca fascicularis (Crab-eating macaque) (Cynomolgus monkey): AGA (Q4R6C4; by similarity)
- Spodoptera frugiperda (Fall armyworm): (O02467)

Literature: PMID:1703489, PMID:1904874, PMID:9541410, PMID:17157318

Enzyme classification: EC 3.5.1.26, N(4)-(beta-N-acetylglucosaminyl)-L-asparaginase
Gene Ontology function: GO:0003948 N4-(beta-N-acetylglucosaminyl)-L-asparaginase activity
Cross-references: MetaCyc 3.5.1.26-RXN; M-CSA M0266; KEGG R03421
Rhea entry RHEA:11544.
